MNXR131982: peptide deformylase

Reaction: N-Formyl-Nle-Gly-NH2 (MNXM168553) + H2O (WATER) = Nle-Gly-NH2 (MNXM168702) + formate (MNXM39)
Not balanced or not checked.
EC numbers: 3.5.1.88 (peptide deformylase)

The same reaction in each source database:
- SABIO-RK 13366: H2O + N-Formyl-Nle-Gly-NH2 = Formate + Nle-Gly-NH2
